SynGO synapse annotation of Pde4a
GO-CAM causal activity model. Organism: Rattus norvegicus.
Rationale: Authors overexpressed PDE4A5 in excitatory hippocampal synapses by means of an AAV viral injection. Expression was controlled by the CaMKII promoter. Over expression of PDE4A5 resulted in enhanced PDE activity and lower cAMP levels. When synaptic plasticity was assessed in these neurons was assessed by using chemical induction of LTP with forskolin and field recordings in the Schaffer collateral-CA1 synapse, neurons overexpressing PDE4A5 showed a significant reduction in the fEPSP slope as compared to those neurons infected with a control construct carrying GFP, in agreement with a role of PDE4A5 in preventing cAMP-dependent synaptic plasticity.. Experimental description: From M&M: Full-length rat PDE4A5 and mouse PDE4A1 constructs were based on GenBank accession numbers L27057.1 and M26715. From Results: Mice were bilaterally injected with AAV9-CaMKII-eGFP or AAV9-CaMKII-PDE4A5-VSV into the hippocampus.
Gene products: Pde4a

Annotated activities:
1. activity of Pde4a [field potential recording, over expression analysis: PMID 27559174]
   part of: modulation of chemical synaptic transmission (occurs in Schaffer collateral - CA1 synapse) [PMID 27559174]